Relations of Homo sapiens C2 in Comparative Toxicogenomics Database, through Pathway Commons

C2 is affected by 17beta-estradiol [PMID 20660070]; 2,3,7,8-tetrachlorodibenzodioxine [PMID 15703262, 16267337, 20106945, 21632981]; Aflatoxin B2 alpha [PMID 30157460]; Glyphosate [PMID 17984146]; acrylamide [PMID 32763439]; aflatoxin B1 [PMID 20106945, 27153756, 30157460]; aripiprazole [PMID 31476115]; aristolochic acid A [PMID 33212167]; benzene [PMID 33064461]; benzo[a]pyrene [PMID 27901495, 32234424]; benzo[e]pyrene [PMID 30157460]; bisphenol A [PMID 25181051, 26063408, 27685785, 33221593]; butanal [PMID 26079696]; calcitriol [PMID 26485663]; chromium(6+) [PMID 30690063]; cyclosporin A [PMID 20106945, 25562108]; fulvestrant [PMID 31601247]; methapyrilene [PMID 30157460]; nickel atom [PMID 23195993]; ozone [PMID 31476115]; paracetamol [PMID 29067470, 29246445, 33387578]; perfluorooctanoic acid [PMID 18467677, 20936131, 37738295]; potassium chromate [PMID 22714537]; progesterone [PMID 20660070]; propanal [PMID 26079696].
C2 is affected by silicon dioxide [PMID 28425640]; sodium arsenite [PMID 22714537]; valproic acid [PMID 29154799].